Coenzyme A biosynthesis in Maridesulfovibrio salexigens (strain ATCC 14822 / DSM 2638 / NCIMB 8403 / VKM B-1763) (Desulfovibrio salexigens)

Class: Cofactor biosynthesis

Sub-pathway: CoA from (R)-pantothenate
Step 4 of 5: Phosphopantetheine adenylyltransferase, gene coaD (Desal_2411), UniProt C6BXG1, EC 2.7.7.3
  (R)-4'-phosphopantetheine + ATP + H(+) = 3'-dephospho-CoA + diphosphate [RHEA:19801]
  Cofactors: Mg(2+)
  Location: Cytoplasm
  Function: Reversibly transfers an adenylyl group from ATP to 4'-phosphopantetheine, yielding dephospho-CoA (dPCoA) and pyrophosphate.
  Evidence for the pathway: by sequence model
